1,3-beta-D-Galactosyl-N-acetyl-D-glucosaminyl-1,3-beta-D-galactosyl-1,4-D-glucosylceramide + GDP-L-fucose <=> Fuc-alpha1->2Gal-beta1->3GlcNAc-beta1->3Gal-beta1->4Glc-beta1-1'Cer + GDP
KEGG reaction R04646

[Equation]
1,3-beta-D-Galactosyl-N-acetyl-D-glucosaminyl-1,3-beta-D-galactosyl-1,4-D-glucosylceramide + GDP-L-fucose <=> Fuc-alpha1->2Gal-beta1->3GlcNAc-beta1->3Gal-beta1->4Glc-beta1-1'Cer + GDP

[Compounds]
  GDP (C00035, C10H15N5O11P2)
  GDP-L-fucose (C00325, C16H25N5O15P2)
  1,3-beta-D-Galactosyl-N-acetyl-D-glucosaminyl-1,3-beta-D-galactosyl-1,4-D-glucosylceramide (C04910, C45H79N2O23R)
  Fuc-alpha1->2Gal-beta1->3GlcNAc-beta1->3Gal-beta1->4Glc-beta1-1'Cer (C06131, C51H89N2O27R)

[Substrate-product pairs]
  GDP / GDP-L-fucose (RC00005)
  1,3-beta-D-Galactosyl-N-acetyl-D-glucosaminyl-1,3-beta-D-galactosyl-1,4-D-glucosylceramide / Fuc-alpha1->2Gal-beta1->3GlcNAc-beta1->3Gal-beta1->4Glc-beta1-1'Cer (RC00049)
